ErbB receptor family
Type: protein family
Organism: Homo sapiens
Identifier: SIGNOR-PF36
Members: EGFR, ERBB2, ERBB3, ERBB4

Targets:
ErbB receptor family (protein family) up-regulates the activity of GRB2 by binding. PMID 14967450
ErbB receptor family (protein family) up-regulates the activity of PI3K (complex) by binding. PMID 17306385
ErbB receptor family (protein family) up-regulates SHC3 by relocalization. PMID 16729043